Pathway figure: Mechanosensation
Paper: “Forced to communicate: integration of mechanical and biochemical signaling in morphogenesis”. Abigail Kindberg, et al. Curr Opin Cell Biol. ;66:59-68. PMC7577940, F1
Automatic matches of the figure's words to Homo sapiens gene names (unchecked): MST1, SAV1, LATS1, SRC

Caption: Mechanical forces are sensed and transmitted across cells and tissues through a variety of mechanisms. (A) Cadherins, bound intracellularly to β-catenin, which in turn binds α-catenin, make up adherens junctions. (A’) Under tension, generated by actomyosin contractility, α-catenin recruits the actin binding protein vinculin. The mechanosensory function of adherens junctions allows the mechanical coupling of adjacent cells. (B) Focal adhesions, composed of Integrins, couple cells to the ECM providing cells with both mechanical and biochemical information. (B’) Under tension a series of intracellular adaptors are recruited to focal adhesions, including FAK, SRC, Talin and Vinculin, linking the focal adhesions to actomyosin. (C) The Hippo/YAP/TAZ pathway is a critical mechanosensitive signaling pathway. When there is low mechanical input MST1/2 kinases bind SAV1, phosphorylating LATS1/2 kinases which in turn phosphorylate YAP/TAZ, preventing them from entering the nucleus. (C’) When there is high mechanical input Hippo signaling is inactive, allowing YAP/TAZ to translocate to the nucleus, where they bind to TEAD transcription factors, driving target gene expression. (D) Dedicated mechanosensors, such as PIEZO proteins, can also detect forces within a tissue. (D’) When sensing crowding forces, PEIZO channels undergo a conformational change, enabling a calcium influx into the cell to impact downstream signaling.
